L-tryptophan biosynthesis in Azotobacter vinelandii (strain DJ / ATCC BAA-1303)

Class: Amino-acid biosynthesis

Sub-pathway: L-tryptophan from chorismate
Step 2 of 5: Anthranilate phosphoribosyltransferase, gene trpD (Avin_46120), UniProt C1DHY8, EC 2.4.2.18
  N-(5-phospho-beta-D-ribosyl)anthranilate + diphosphate = 5-phospho-alpha-D-ribose 1-diphosphate + anthranilate [RHEA:11768]
  Cofactors: Mg(2+)
  Function: Catalyzes the transfer of the phosphoribosyl group of 5-phosphorylribose-1-pyrophosphate (PRPP) to anthranilate to yield N-(5'-phosphoribosyl)-anthranilate (PRA).
  Evidence for the pathway: by sequence model
Step 3 of 5: N-(5'-phosphoribosyl)anthranilate isomerase, gene trpF (Avin_34210), UniProt C1DQD4, EC 5.3.1.24
  N-(5-phospho-beta-D-ribosyl)anthranilate = 1-(2-carboxyphenylamino)-1-deoxy-D-ribulose 5-phosphate [RHEA:21540]
  Evidence for the pathway: by sequence model
Step 4 of 5: Indole-3-glycerol phosphate synthase, gene trpC (Avin_46110), UniProt C1DHY7, EC 4.1.1.48
  1-(2-carboxyphenylamino)-1-deoxy-D-ribulose 5-phosphate + H(+) = (1S,2R)-1-C-(indol-3-yl)glycerol 3-phosphate + CO2 + H2O [RHEA:23476]
  Evidence for the pathway: by sequence model
Step 5 of 5: Tryptophan synthase alpha chain, gene trpA (Avin_02130), UniProt C1DH67, EC 4.2.1.20
  (1S,2R)-1-C-(indol-3-yl)glycerol 3-phosphate + L-serine = D-glyceraldehyde 3-phosphate + L-tryptophan + H2O [RHEA:10532]
  Evidence for the pathway: by sequence model
Step 5 of 5: Tryptophan synthase beta chain, gene trpB (Avin_02120), UniProt C1DH66, EC 4.2.1.20
  (1S,2R)-1-C-(indol-3-yl)glycerol 3-phosphate + L-serine = D-glyceraldehyde 3-phosphate + L-tryptophan + H2O [RHEA:10532]
  Cofactors: pyridoxal 5'-phosphate
  Function: The beta subunit is responsible for the synthesis of L-tryptophan from indole and L-serine.
  Evidence for the pathway: by sequence model
